Compound: Maniladiol
KEGG compound C21820
Also called: 16beta-Hydroxy-beta-amyrin; Olean-12-ene-3beta,16beta-diol

Properties:
* Formula: C30H50O2
* Exact mass: 442.3811
* Mol weight: 442.72

Reactions:
* beta-Amyrin + [Reduced NADPH---hemoprotein reductase] + Oxygen <=> Maniladiol + [Oxidized NADPH---hemoprotein reductase] + H2O (R11975, EC 1.14.14.63)

Cross-references:
* CAS: 595-17-5
